Richards2016 - Genome-scale metabolic reconstruction of Methanococcus maripaludis (iMR539) (BioModels BIOMD0000001099): Ubiquionine Biosynthesis
Organism: Methanococcus maripaludis
3 reactions and 2 genes.

- Chorismate -> Pyruvate + 4-Hydroxybenzoate in the cytosol. chorismate pyruvate-lyase (4-hydroxybenzoate-forming) (EC 4.1.3.40), encoded by MMP0543.
- Riboflavin + ATP -> ADP + FMN in the cytosol. ATP:riboflavin 5'-phosphotransferase (EC 2.7.1.26), no gene assigned.
- S-Adenosyl-L-methionine + 2-Octaprenyl-6-methoxy-1,4-benzoquinone -> H+ + S-Adenosyl-homocysteine + 2-Octaprenyl-3-methyl-6-methoxy-1,4-benzoquinone in the cytosol. rxn03397[c0] (EC 2.1.1.-), encoded by MMP0497.